Regulon: BirA regulon
Organism: Oenococcus oeni PSU-1
Source: RegPrecise 3
Regulator type: Transcription factor
Regulation mode: repressor
Size: 2 genes in 1 operons
Method: comparative genomics reconstruction; positions are relative to the first gene's start codon
Biological process: Biotin biosynthesis
Effector: Biotin
Regulator family: BirA
Regulator locus tag: OEOE_1596
Regulog: BirA - Lactobacillaceae

Regulated operons:
- birA-bioY. Site: TTAGTTAAC-(16)-GTTAACAAA at -48 (score 8.1). Genes: birA (OEOE_1596): Biotin biosynthesis repressor; Biotin-protein ligase (EC 6.3.4.15); bioY (OEOE_1597): Substrate-specific component BioY of biotin ECF transporter.
